Type: chemical
Organism: Homo sapiens

Targets:
1. [this chemical] down-regulates the activity of JAK2. PMID 11368440
2. [this chemical] down-regulates EGFR by chemical inhibition. Other
3. [this chemical] down-regulates the activity of JAK2 by chemical inhibition. PMID 11368440

Regulator: tyrphostin B42
Identifier: CHEBI:131968